Curated chemical-gene interactions, Comparative Toxicogenomics Database
Organism: Canis lupus familiaris

Effects on cell and tissue processes:
- [the compound results in increased negative regulation of oxidoreductase activity] which results in decreased IMP dehydrogenase activity, in Madin Darby Canine Kidney Cells (PMID 15728892)
- the compound results in increased negative regulation of DNA biosynthetic process, in Madin Darby Canine Kidney Cells (PMID 15728892)
- the compound results in increased negative regulation of oxidoreductase activity, in Madin Darby Canine Kidney Cells (PMID 15728892)
- the compound results in increased negative regulation of RNA biosynthetic process, in Madin Darby Canine Kidney Cells (PMID 15728892)
- 2'-deoxyadenosine inhibits the reaction [the compound results in increased negative regulation of viral process], in Madin Darby Canine Kidney Cells (PMID 15728892)
- Adenosine inhibits the reaction [the compound results in increased negative regulation of viral process], in Madin Darby Canine Kidney Cells (PMID 15728892)
- Deoxyguanosine inhibits the reaction [the compound results in increased negative regulation of viral process], in Madin Darby Canine Kidney Cells (PMID 15728892)
- Guanine inhibits the reaction [the compound results in increased negative regulation of viral process], in Madin Darby Canine Kidney Cells (PMID 15728892)
- Guanosine inhibits the reaction [the compound results in increased negative regulation of viral process], in Madin Darby Canine Kidney Cells (PMID 15728892)
- the compound results in increased negative regulation of viral process, in Madin Darby Canine Kidney Cells (PMID 15728892)

Compound: Ribavirin (MeSH D012254)
